Organism: Mus musculus

Ligands in cell-cell communication lists:
1. Vwf (von Willebrand factor): listed by LIANA mouse consensus

Receptor: Gp1ba+Gp1bb